Category: Head and Neck Carcinoma
Organism: Homo sapiens
Source: DisGeNet, disease

Members (10):
CDC73, CYLD, EGFR, ERBB2, ERBB3, FGFR1, FGFR2, PIK3CA, PIK3CB, TP53